CelR regulon
Thermotoga naphthophila RKU-10, RegPrecise 3

Biological process: Cellobiose utilization
Effector: Cellobiose
Regulator family: LacI
Regulator locus tag: Tnap_1574
Regulog: CelR - Thermotogales
Regulator type: Transcription factor
Regulation mode: repressor
Size: 13 genes in 5 operons
Method: comparative genomics reconstruction; positions are relative to the first gene's start codon

Regulated operons:
- celQ. Site: GTGAAAACAGTTTCAT at -48 (score 5.6). Genes: celQ (Tnap_0947): Putative alpha-glucosidase (EC 3.2.1.-).
- celE-celF-celG-celK-celL-celR. Site: ATGTAAACATTTTCAC at -70 (score 5.7). Genes: celE (Tnap_1569): Predicted cellobiose ABC transport system, sugar-binding protein; celF (Tnap_1570): Predicted cellobiose ABC transport system, permease protein 1; celG (Tnap_1571): Predicted cellobiose ABC transport system, permease protein 2; celK (Tnap_1572): Predicted cellobiose ABC transport system, ATP-binding protein 1; celL (Tnap_1573): Predicted cellobiose ABC transport system, ATP-binding protein 2; celR (Tnap_1574): Predicted regulator of cellobiose and glucan utilization, LacI family.
- TM0312-TM0313. Site: ATGAAAACATTTTCAA at -58 (score 5.8). Genes: TM0312 (Tnap_0951): Predicted dehydrogenase in CelR regulon, COG0673; TM0313 (Tnap_0952): Predicted aldo/keto reductase in CelR regulon, COG4989.
- cbpA-bglA. Site: ATGAAAACATTTTCAG at -59 (score 5.9). Genes: cbpA (Tnap_0603): Cellobiose phosphorylase (EC 2.4.1.-); bglA (Tnap_0602): Beta-glucosidase A (EC 3.2.1.21).
- cel12A-cel12B. Site: ATGtAAAcATTTTCAT at 119 (score 5.9). Genes: cel12A (Tnap_1285): cytoplasmic endo-1,4-beta-glucanase (EC 3.2.1.4); cel12B (Tnap_1284): extracellular endo-1,4-beta-glucanase (EC 3.2.1.4).
